# Txnip, thioredoxin interacting protein (Macaca mulatta)

Lipid-related gene in the LIPID MAPS Proteome Database (LMP012896). Gene ID 117514. UniProt Q5M7W1.

Synonyms: Vdup1;
Alternate names: thioredoxin-interacting protein; vitamin D3 up-regulated protein 1; upregulated by 1,25-dihydroxyvitamin D-3;
Map Location: 2q34
Summary: regulates thioredoxin to play an important role in the preservation of cellular viability [RGD, Feb 2006]
Reactome pathways: Immune System; Inflammasomes; Innate Immune System; Nucleotide-binding domain, leucine rich repeat containing receptor (NLR) signaling pathways; The NLRP3 inflammasome
GO function: enzyme inhibitor activity (IEA)
GO process: cell cycle (IEA); cellular response to tumor cell (ISS); keratinocyte differentiation (IEA); negative regulation of cell division (ISS); negative regulation of transcription from RNA polymerase II promoter (IEA); platelet-derived growth factor receptor signaling pathway (IEA); positive regulation of apoptotic process (IMP); protein import into nucleus (IEA); regulation of cell proliferation (IDA); response to calcium ion (IEP); response to drug (IEP); response to estradiol (IEP); response to glucose (IEP); response to hydrogen peroxide (IEP); response to mechanical stimulus (IEP); response to progesterone (IEP); transcription, DNA-templated (IEA)
GO component: cytoplasm (IDA); mitochondrial intermembrane space (IDA); nucleus (IDA)
Domains: Arrestin C-terminal-like domain; Arrestin-like, N-terminal; Immunoglobulin E-set